DDX52: pathway-derived functional interactions
Reactome functional interaction network. Organism: Homo sapiens.

- DDX52 is acted on by [activation, catalysis] EXOSC10, EXOSC5, MTREX, XRN2.
- DDX52 is acted on by [activation, same complex, shared input] FCF1, HEATR1, NOL11, NOL6, RPS14, RPS2, RPS6, RPS7, RPS9, RRP36, RRP7A, UTP15, UTP18, UTP4, WDR43, WDR75.
- DDX52 is acted on by [activation] BOP1, FTSJ3, NCL, NIP7, NOL12, RBM28, RPS11, RPS13, RPS15A, RPS16, RPS23, RPS24, RPS27, RPS27L, RPS28, RPS3A, RPS5, RPS8, RRP1.
- DDX52 is acted on by [catalysis] C1D, EXOSC1, EXOSC2, EXOSC3, EXOSC4, EXOSC6, EXOSC7, EXOSC8, EXOSC9, MPHOSPH6.
- DDX52 is functionally linked, without direction, to [same complex] BMS1, DCAF13, DDX47, DDX49, DHX37, EMG1, FBL, IMP3, IMP4, KRR1, MPHOSPH10, NOC4L, NOP14, NOP56, NOP58, PDCD11, PWP2, RCL1, RRP9, SNU13, TBL3, UTP11, UTP14A, UTP20, UTP25, UTP3, UTP6, WDR3, WDR36, WDR46.